3-O-(beta-D-glucosyl)-L-seryl-[EGF-like domain protein] (cpd42733) in ModelSEED biochemistry

Formed in:
- UDP-glucose + L-seryl-[EGF-like domain protein] <=> UDP + H+ + 3-O-(beta-D-glucosyl)-L-seryl-[EGF-like domain protein] (rxn54412)
Consumed in:
- UDP-xylose + 3-O-(beta-D-glucosyl)-L-seryl-[EGF-like domain protein] <=> UDP + H+ + 3-O-[alpha-D-xylosyl-(1->3)-beta-D-glucosyl]-L-seryl-[EGF-like domain protein] (rxn54019)